Organism: Bradyrhizobium sp. (strain ORS 278)

Sub-pathway: heme O from protoheme
Step 1 of 1: Protoheme IX farnesyltransferase, gene ctaB (BRADO6705), UniProt A4Z2D2, EC 2.5.1.141
  heme b + (2E,6E)-farnesyl diphosphate + H2O = Fe(II)-heme o + diphosphate [RHEA:28070]
  Location: Cell inner membrane; Multi-pass membrane protein
  Function: Converts heme B (protoheme IX) to heme O by substitution of the vinyl group on carbon 2 of heme B porphyrin ring with a hydroxyethyl farnesyl side group.
  Evidence for the pathway: by sequence model

Pathway: heme O biosynthesis (porphyrin-containing compound metabolism) in Bradyrhizobium sp. (strain ORS 278).
